ZDHHC7 regulates estrogen receptor activity at plasma membrane (Human)
Organism: Homo sapiens
Type: Gene Ontology causal activity model

Activities:
1. protein-cysteine S-palmitoyltransferase activity, enabled by ZDHHC7 [PMID 22031296]
   input: ESR1 [PMID 22031296]
   occurs in: Golgi apparatus [PMID 16647879]
   part of: protein localization to plasma membrane (part of steroid hormone receptor signaling pathway) [PMID 22031296]
   directly positively regulates (+) step 2 (ESR1 nuclear receptor activity) [PMID 28196865]
2. nuclear receptor activity, enabled by ESR1 [PMID 16645038, PMID 22031296]
   occurs in: nucleus [PMID 20074560]
   part of: steroid hormone receptor signaling pathway [PMID 16645038, PMID 22031296]
   small-molecule activator (+): 17beta-estradiol

Gene products: ESR1, ZDHHC7